Curated chemical-gene interactions, Comparative Toxicogenomics Database
Organism: Mus musculus

Interactions in context:
- CAT protein inhibits the reaction [[Ascorbic Acid co-treated with the compound] results in increased activity of [NFKB1 protein binds to RELA protein]] (PMID 23692848)
- CAT protein inhibits the reaction [[Ascorbic Acid co-treated with the compound] results in increased degradation of Hyaluronic Acid] (PMID 23692848)
- CAT protein inhibits the reaction [[Ascorbic Acid co-treated with the compound] results in increased expression of CD44 mRNA] (PMID 23692848)
- CAT protein inhibits the reaction [[Ascorbic Acid co-treated with the compound] results in increased expression of CD44 protein] (PMID 23692848)
- CAT protein inhibits the reaction [[Ascorbic Acid co-treated with the compound] results in increased expression of IL1B mRNA] (PMID 23692848)
- CAT protein inhibits the reaction [[Ascorbic Acid co-treated with the compound] results in increased expression of IL1B protein] (PMID 23692848)
- CAT protein inhibits the reaction [[Ascorbic Acid co-treated with the compound] results in increased expression of MMP13 mRNA] (PMID 23692848)
- CAT protein inhibits the reaction [[Ascorbic Acid co-treated with the compound] results in increased expression of MMP13 protein] (PMID 23692848)
- CAT protein inhibits the reaction [[Ascorbic Acid co-treated with the compound] results in increased expression of NOS2 mRNA] (PMID 23692848)
- CAT protein inhibits the reaction [[Ascorbic Acid co-treated with the compound] results in increased expression of NOS2 protein] (PMID 23692848)
- CAT protein inhibits the reaction [[Ascorbic Acid co-treated with the compound] results in increased expression of TLR2 mRNA] (PMID 23692848)
- CAT protein inhibits the reaction [[Ascorbic Acid co-treated with the compound] results in increased expression of TLR2 protein] (PMID 23692848)
- CAT protein inhibits the reaction [[Ascorbic Acid co-treated with the compound] results in increased expression of TLR4 mRNA] (PMID 23692848)
- CAT protein inhibits the reaction [[Ascorbic Acid co-treated with the compound] results in increased expression of TLR4 protein] (PMID 23692848)
- CAT protein inhibits the reaction [[Ascorbic Acid co-treated with the compound] results in increased expression of TNF mRNA] (PMID 23692848)
- CAT protein inhibits the reaction [[Ascorbic Acid co-treated with the compound] results in increased expression of TNF protein] (PMID 23692848)
- [Ascorbic Acid co-treated with the compound] results in increased expression of CD44 mRNA (PMID 23692848)
- [Ascorbic Acid co-treated with the compound] results in increased expression of CD44 protein (PMID 23692848)
- Mn(III) 5,10,15,20-tetrakis(N-methylpyridinium-2-yl)porphyrin inhibits the reaction [[Ascorbic Acid co-treated with the compound] results in increased expression of CD44 mRNA] (PMID 23692848)
- Mn(III) 5,10,15,20-tetrakis(N-methylpyridinium-2-yl)porphyrin inhibits the reaction [[Ascorbic Acid co-treated with the compound] results in increased expression of CD44 protein] (PMID 23692848)
- the compound inhibits the reaction [Deferoxamine inhibits the reaction [Tetrachlorodibenzodioxin results in increased expression of CYP1A1 mRNA]] (PMID 10799651)
- the compound inhibits the reaction [picolinic acid inhibits the reaction [Tetrachlorodibenzodioxin results in increased expression of CYP1A1 mRNA]] (PMID 10799651)
- GDNF protein results in decreased susceptibility to the compound (PMID 17935603)
- [Ascorbic Acid co-treated with the compound] results in increased expression of IL1B mRNA (PMID 23692848)
- [Ascorbic Acid co-treated with the compound] results in increased expression of IL1B protein (PMID 23692848)
- Mn(III) 5,10,15,20-tetrakis(N-methylpyridinium-2-yl)porphyrin inhibits the reaction [[Ascorbic Acid co-treated with the compound] results in increased expression of IL1B mRNA] (PMID 23692848)
- Mn(III) 5,10,15,20-tetrakis(N-methylpyridinium-2-yl)porphyrin inhibits the reaction [[Ascorbic Acid co-treated with the compound] results in increased expression of IL1B protein] (PMID 23692848)
- [Ascorbic Acid co-treated with the compound] results in increased expression of MMP13 mRNA (PMID 23692848)
- Mn(III) 5,10,15,20-tetrakis(N-methylpyridinium-2-yl)porphyrin inhibits the reaction [[Ascorbic Acid co-treated with the compound] results in increased expression of MMP13 mRNA] (PMID 23692848)
- Mn(III) 5,10,15,20-tetrakis(N-methylpyridinium-2-yl)porphyrin inhibits the reaction [[Ascorbic Acid co-treated with the compound] results in increased expression of MMP13 protein] (PMID 23692848)
- [Ascorbic Acid co-treated with the compound] results in increased activity of [NFKB1 protein binds to RELA protein] (PMID 23692848)
- Mn(III) 5,10,15,20-tetrakis(N-methylpyridinium-2-yl)porphyrin inhibits the reaction [[Ascorbic Acid co-treated with the compound] results in increased activity of [NFKB1 protein binds to RELA protein]] (PMID 23692848)
- [Ascorbic Acid co-treated with the compound] results in increased expression of NOS2 mRNA (PMID 23692848)
- [Ascorbic Acid co-treated with the compound] results in increased expression of NOS2 protein (PMID 23692848)
- Mn(III) 5,10,15,20-tetrakis(N-methylpyridinium-2-yl)porphyrin inhibits the reaction [[Ascorbic Acid co-treated with the compound] results in increased expression of NOS2 mRNA] (PMID 23692848)
- Mn(III) 5,10,15,20-tetrakis(N-methylpyridinium-2-yl)porphyrin inhibits the reaction [[Ascorbic Acid co-treated with the compound] results in increased expression of NOS2 protein] (PMID 23692848)
- SLC40A1 protein inhibits the reaction [the compound results in increased abundance of Reactive Oxygen Species] (PMID 19913091)
- SLC40A1 protein inhibits the reaction [the compound results in increased uptake of Iron] (PMID 19913091)
- TAS1R3 protein affects the susceptibility to the compound (PMID 19244541)
- [Ascorbic Acid co-treated with the compound] results in increased expression of TLR2 mRNA (PMID 23692848)
- [Ascorbic Acid co-treated with the compound] results in increased expression of TLR2 protein (PMID 23692848)
- Mn(III) 5,10,15,20-tetrakis(N-methylpyridinium-2-yl)porphyrin inhibits the reaction [[Ascorbic Acid co-treated with the compound] results in increased expression of TLR2 mRNA] (PMID 23692848)
- Mn(III) 5,10,15,20-tetrakis(N-methylpyridinium-2-yl)porphyrin inhibits the reaction [[Ascorbic Acid co-treated with the compound] results in increased expression of TLR2 protein] (PMID 23692848)
- [Ascorbic Acid co-treated with the compound] results in increased expression of TLR4 mRNA (PMID 23692848)
- [Ascorbic Acid co-treated with the compound] results in increased expression of TLR4 protein (PMID 23692848)
- Mn(III) 5,10,15,20-tetrakis(N-methylpyridinium-2-yl)porphyrin inhibits the reaction [[Ascorbic Acid co-treated with the compound] results in increased expression of TLR4 mRNA] (PMID 23692848)
- Mn(III) 5,10,15,20-tetrakis(N-methylpyridinium-2-yl)porphyrin inhibits the reaction [[Ascorbic Acid co-treated with the compound] results in increased expression of TLR4 protein] (PMID 23692848)
- [Ascorbic Acid co-treated with the compound] results in increased expression of TNF mRNA (PMID 23692848)
- [Ascorbic Acid co-treated with the compound] results in increased expression of TNF protein (PMID 23692848)
- Mn(III) 5,10,15,20-tetrakis(N-methylpyridinium-2-yl)porphyrin inhibits the reaction [[Ascorbic Acid co-treated with the compound] results in increased expression of TNF mRNA] (PMID 23692848)
- Mn(III) 5,10,15,20-tetrakis(N-methylpyridinium-2-yl)porphyrin inhibits the reaction [[Ascorbic Acid co-treated with the compound] results in increased expression of TNF protein] (PMID 23692848)
- TRPM5 protein affects the susceptibility to the compound (PMID 19244541)

Effects on cell and tissue processes:
- the compound results in increased iron ion transport, in Neurons, Hybrid Cells, Cell Line (PMID 19913091)
- [Ascorbic Acid co-treated with the compound] results in increased membrane lipid catabolic process, in Chondrocytes, Cells, Cultured (PMID 23692848)
- [[Ascorbic Acid co-treated with the compound] results in increased membrane lipid catabolic process] which results in increased abundance of 8-epi-prostaglandin F2alpha, in Chondrocytes, Cells, Cultured (PMID 23692848)
- CAT protein inhibits the reaction [[Ascorbic Acid co-treated with the compound] results in increased membrane lipid catabolic process], in Chondrocytes, Cells, Cultured (PMID 23692848)
- CAT protein inhibits the reaction [[[Ascorbic Acid co-treated with the compound] results in increased membrane lipid catabolic process] which results in increased abundance of 8-epi-prostaglandin F2alpha], in Chondrocytes, Cells, Cultured (PMID 23692848)
- Enkephalin, Leucine-2-Alanine inhibits the reaction [[the compound co-treated with Ascorbic Acid] results in increased membrane lipid catabolic process], in Brain (PMID 9765353)
- [the compound co-treated with Ascorbic Acid] results in increased membrane lipid catabolic process, in Brain (PMID 9765353)
- Glutathione inhibits the reaction [[the compound co-treated with Ascorbic Acid] results in increased membrane lipid catabolic process], in Brain (PMID 9765353)
- Mn(III) 5,10,15,20-tetrakis(N-methylpyridinium-2-yl)porphyrin inhibits the reaction [[Ascorbic Acid co-treated with the compound] results in increased membrane lipid catabolic process], in Chondrocytes, Cells, Cultured (PMID 23692848)
- Mn(III) 5,10,15,20-tetrakis(N-methylpyridinium-2-yl)porphyrin inhibits the reaction [[[Ascorbic Acid co-treated with the compound] results in increased membrane lipid catabolic process] which results in increased abundance of 8-epi-prostaglandin F2alpha], in Chondrocytes, Cells, Cultured (PMID 23692848)
- [[Ascorbic Acid co-treated with the compound] results in increased degradation of Hyaluronic Acid] which results in increased positive regulation of inflammatory response, in Chondrocytes, Cells, Cultured (PMID 23692848)
- CAT protein inhibits the reaction [[[Ascorbic Acid co-treated with the compound] results in increased degradation of Hyaluronic Acid] which results in increased positive regulation of inflammatory response], in Chondrocytes, Cells, Cultured (PMID 23692848)
- Mn(III) 5,10,15,20-tetrakis(N-methylpyridinium-2-yl)porphyrin inhibits the reaction [[[Ascorbic Acid co-treated with the compound] results in increased degradation of Hyaluronic Acid] which results in increased positive regulation of inflammatory response], in Chondrocytes, Cells, Cultured (PMID 23692848)
- the compound results in decreased positive regulation of mitochondrial membrane potential, in Neurons, Hybrid Cells, Cell Line (PMID 19913091)
- HEPH protein inhibits the reaction [the compound results in decreased positive regulation of mitochondrial membrane potential], in Neurons, Hybrid Cells, Cell Line (PMID 19913091)
- SLC40A1 protein inhibits the reaction [the compound results in decreased positive regulation of mitochondrial membrane potential], in Neurons, Hybrid Cells, Cell Line (PMID 19913091)
- [Ascorbic Acid co-treated with the compound] results in increased positive regulation of NF-kappaB transcription factor activity, in Chondrocytes, Cells, Cultured (PMID 23692848)
- CAT protein inhibits the reaction [[Ascorbic Acid co-treated with the compound] results in increased positive regulation of NF-kappaB transcription factor activity], in Chondrocytes, Cells, Cultured (PMID 23692848)
- Mn(III) 5,10,15,20-tetrakis(N-methylpyridinium-2-yl)porphyrin inhibits the reaction [[Ascorbic Acid co-treated with the compound] results in increased positive regulation of NF-kappaB transcription factor activity], in Chondrocytes, Cells, Cultured (PMID 23692848)
- [Ascorbic Acid co-treated with the compound] results in increased positive regulation of reactive oxygen species biosynthetic process, in Chondrocytes, Cells, Cultured (PMID 23692848)
- CAT protein inhibits the reaction [[Ascorbic Acid co-treated with the compound] results in increased positive regulation of reactive oxygen species biosynthetic process], in Chondrocytes, Cells, Cultured (PMID 23692848)
- the compound results in increased positive regulation of reactive oxygen species biosynthetic process, in Neurons, Hybrid Cells, Cell Line (PMID 19913091)
- Glutathione inhibits the reaction [[Ascorbic Acid co-treated with the compound] results in increased positive regulation of reactive oxygen species biosynthetic process], in Chondrocytes, Cells, Cultured (PMID 23692848)
- Mn(III) 5,10,15,20-tetrakis(N-methylpyridinium-2-yl)porphyrin inhibits the reaction [[Ascorbic Acid co-treated with the compound] results in increased positive regulation of reactive oxygen species biosynthetic process], in Chondrocytes, Cells, Cultured (PMID 23692848)
- SOD1 protein inhibits the reaction [[Ascorbic Acid co-treated with the compound] results in increased positive regulation of reactive oxygen species biosynthetic process], in Chondrocytes, Cells, Cultured (PMID 23692848)
- [Ascorbic Acid co-treated with the compound] results in increased respiratory burst involved in inflammatory response, in Chondrocytes, Cells, Cultured (PMID 23692848)
- CAT protein inhibits the reaction [[Ascorbic Acid co-treated with the compound] results in increased respiratory burst involved in inflammatory response], in Chondrocytes, Cells, Cultured (PMID 23692848)
- Mn(III) 5,10,15,20-tetrakis(N-methylpyridinium-2-yl)porphyrin inhibits the reaction [[Ascorbic Acid co-treated with the compound] results in increased respiratory burst involved in inflammatory response], in Chondrocytes, Cells, Cultured (PMID 23692848)

Compound: ferrous sulfate (MeSH C020748)
